Equation: beta-dihydromenaquinone-9 + 2 reduced [2Fe-2S]-[ferredoxin] + O2 + 2 H(+) = omega-hydroxy-beta-dihydromenaquinone-9 + 2 oxidized [2Fe-2S]-[ferredoxin] + H2O
Participants:
- beta-dihydromenaquinone-9 [β-dihydromenaquinone-9]: CHEBI:134607; formula C56H82O2, charge 0; SMILES CC(C)=CCC/C(C)=C/CC/C(C)=C/CC/C(C)=C/CC/C(C)=C/CC/C(C)=C/CC/C(C)=C/CCC(C)CCC/C(C)=C/CC1=C(C)C(=O)c2ccccc2C1=O
- O2 [dioxygen]: CHEBI:15379; formula O2, charge 0; SMILES O=O
- 2 x reduced [2Fe-2S]-[ferredoxin]: GENERIC:10001; reactive part [2Fe-2S](1+) (CHEBI:33738)
- 2 x H(+) [hydron]: CHEBI:15378; formula H, charge 1; SMILES [H+]
- omega-hydroxy-beta-dihydromenaquinone-9 [ω-hydroxy-β-dihydromenaquinone-9]: CHEBI:140189; formula C56H82O3, charge 0; SMILES CC1=C(C/C=C(\C)CCCC(C)CC/C=C(\C)CC/C=C(\C)CC/C=C(\C)CC/C=C(\C)CC/C=C(\C)CC/C=C(\C)CC/C=C(\C)CO)C(=O)c2ccccc2C1=O
- H2O [water]: CHEBI:15377; formula H2O, charge 0; SMILES O
- 2 x oxidized [2Fe-2S]-[ferredoxin]: GENERIC:10000; reactive part [2Fe-2S](2+) (CHEBI:33737)
Reaction SMILES (left to right): CC(C)=CCC/C(C)=C/CC/C(C)=C/CC/C(C)=C/CC/C(C)=C/CC/C(C)=C/CC/C(C)=C/CCC(C)CCC/C(C)=C/C/C1=C(\C)C(=O)C2=CC=CC=C2C1=O.S1[Fe]S[Fe+]1.S1[Fe]S[Fe+]1.O=O.[H+].[H+]>>C/C1=C(\C/C=C(\C)CCCC(C)CC/C=C(\C)CC/C=C(\C)CC/C=C(\C)CC/C=C(\C)CC/C=C(\C)CC/C=C(\C)CC/C=C(\C)CO)C(=O)C2=CC=CC=C2C1=O.S1[Fe+]S[Fe+]1.S1[Fe+]S[Fe+]1.[H]O[H]
Status: approved, chemically balanced.

Enzymes curated in Swiss-Prot (3 proteins, 3 organisms):
- Mycobacterium tuberculosis (strain ATCC 25618 / H37Rv): cyp128 (P9WPN7; physiological direction left-to-right; experimental; PMID:27933784)
- Mycobacterium bovis (strain ATCC BAA-935 / AF2122/97): cyp128 (P63714; physiological direction left-to-right; by similarity)
- Mycobacterium tuberculosis (strain CDC 1551 / Oshkosh): cyp128 (P9WPN6; physiological direction left-to-right; by similarity)

Literature: PMID:27933784, PMID:18928249

Enzyme classification: EC 1.14.15.27, beta-dihydromenaquinone-9 omega-hydroxylase
Cross-references: MetaCyc RXN-16853
Rhea entry RHEA:56680.
